2-methoxy-3-O-sulfamoyl-17-cyanomethylestra-1,3,5(10)-triene
Homo sapiens, Comparative Toxicogenomics Database, MeSH C526437

2-methoxy-3-O-sulfamoyl-17-cyanomethylestra-1,3,5(10)-triene results in decreased expression of protein:
- BIRC5, XIAP (PMID 19846905)

2-methoxy-3-O-sulfamoyl-17-cyanomethylestra-1,3,5(10)-triene results in increased activity of protein:
- CASP3, CASP7 (PMID 19846905)
